MNXR150810: reaction in the MetaNetX namespace

Reaction: paspalicine + a reduced flavin + O2 = paspalinine + an oxidized flavin + H2O
Not balanced or not checked.
Compounds:
- paspalicine (MNXM1100334; chebi:181382), C27H31NO3, charge 0, SMILES CC1(C)O[C@@]23CC[C@@]4(C)[C@@H](CC[C@H]5CC6=C(NC7=C6C=CC=C7)[C@@]54C)C2=CC(=O)[C@@H]1O3
- a reduced flavin (MNXM728238; chebi:62787), C12H11N4O2*, charge 0, SMILES [*]N1C2=CC(C)=C(C)C=C2NC2=C1NC(=O)NC2=O
- O2 (MNXM735438; chebi:15379), O2, charge 0, SMILES O=O
- paspalinine (MNXM1100335; chebi:138862), C27H31NO4, charge 0, SMILES CC1(C)O[C@@]23CC[C@@]4(C)[C@@](O)(CC[C@H]5CC6=C(NC7=CC=CC=C76)[C@@]54C)C2=CC(=O)[C@@H]1O3
- an oxidized flavin (MNXM729100; chebi:60531), C12H8N4O2*, charge -1, SMILES [*]N1C2=CC(C)=C(C)C=C2N=C2C(=O)[N-]C(=O)N=C21
- H2O (WATER; mnx:WATER), H2O, charge 0, SMILES [H]O[H]
EC numbers: 1.14.14

The same reaction in each source database:
- MetaCyc RXN-15738: paspalicine + dioxygen + a reduced [NADPH-hemoprotein reductase] => paspalinine + an oxidized [NADPH-hemoprotein reductase] + H2O
